Pathway: NAD(+) biosynthesis
Organism: Brucella abortus (strain 2308)

Class: Cofactor biosynthesis

Sub-pathway: nicotinate D-ribonucleotide from nicotinate
Step 1 of 1: Nicotinate phosphoribosyltransferase, gene pncB (BAB1_0109), UniProt Q2YNV6, EC 6.3.4.21
  5-phospho-alpha-D-ribose 1-diphosphate + nicotinate + ATP + H2O = nicotinate beta-D-ribonucleotide + ADP + phosphate + diphosphate [RHEA:36163]
  Function: Catalyzes the synthesis of beta-nicotinate D-ribonucleotide from nicotinate and 5-phospho-D-ribose 1-phosphate at the expense of ATP.
  Evidence for the pathway: by sequence model

Sub-pathway: deamido-NAD(+) from nicotinate D-ribonucleotide
Step 1 of 1: Probable nicotinate-nucleotide adenylyltransferase, gene nadD (BAB1_1850), UniProt Q2YLI8, EC 2.7.7.18
  nicotinate beta-D-ribonucleotide + ATP + H(+) = deamido-NAD(+) + diphosphate [RHEA:22860]
  Function: Catalyzes the reversible adenylation of nicotinate mononucleotide (NaMN) to nicotinic acid adenine dinucleotide (NaAD).
  Evidence for the pathway: by sequence model
